Pathway: siroheme biosynthesis
Organism: Nitrosomonas eutropha (strain DSM 101675 / C91 / Nm57)

Class: Porphyrin-containing compound metabolism

Sub-pathway: precorrin-2 from uroporphyrinogen III
Step 1 of 1: Siroheme synthase, gene cysG (Neut_1002), UniProt Q0AHC1, EC 2.1.1.107, 1.3.1.76, 4.99.1.4
  uroporphyrinogen III + 2 S-adenosyl-L-methionine = precorrin-2 + 2 S-adenosyl-L-homocysteine + H(+) [RHEA:32459]
  precorrin-2 + NAD(+) = sirohydrochlorin + NADH + 2 H(+) [RHEA:15613]
  siroheme + 2 H(+) = sirohydrochlorin + Fe(2+) [RHEA:24360]
  Evidence for the pathway: by sequence model

Sub-pathway: sirohydrochlorin from precorrin-2
Step 1 of 1: Siroheme synthase, gene cysG (Neut_1002), UniProt Q0AHC1, EC 2.1.1.107, 1.3.1.76, 4.99.1.4
  uroporphyrinogen III + 2 S-adenosyl-L-methionine = precorrin-2 + 2 S-adenosyl-L-homocysteine + H(+) [RHEA:32459]
  precorrin-2 + NAD(+) = sirohydrochlorin + NADH + 2 H(+) [RHEA:15613]
  siroheme + 2 H(+) = sirohydrochlorin + Fe(2+) [RHEA:24360]
  Function: Multifunctional enzyme that catalyzes the SAM-dependent methylations of uroporphyrinogen III at position C-2 and C-7 to form precorrin-2 via precorrin-1. Then it catalyzes the NAD-dependent ring dehydrogenation of precorrin-2 to yield sirohydrochlorin. Finally, it catalyzes the ferrochelation of sirohydrochlorin to yield siroheme.
  Evidence for the pathway: by sequence model

Sub-pathway: siroheme from sirohydrochlorin
Step 1 of 1: Siroheme synthase, gene cysG (Neut_1002), UniProt Q0AHC1, EC 2.1.1.107, 1.3.1.76, 4.99.1.4
  uroporphyrinogen III + 2 S-adenosyl-L-methionine = precorrin-2 + 2 S-adenosyl-L-homocysteine + H(+) [RHEA:32459]
  precorrin-2 + NAD(+) = sirohydrochlorin + NADH + 2 H(+) [RHEA:15613]
  siroheme + 2 H(+) = sirohydrochlorin + Fe(2+) [RHEA:24360]
  Evidence for the pathway: by sequence model
